Pathway figure: Biological Roles of Ornithine Aminotransferase (OAT) in Plant Stress Tolerance: Present Progress and Future Perspectives
Paper: PMC6274847
